CD4 T cell signaling (SBML model, repository sybila/biodivine-boolean-models) (part 2 of 3)

Publication: PMID 25538703

Caveolin-1 (CAV1) is a vital scaffold protein heterogeneously expressed in both healthy and malignant tissue. We focus on the role of CAV1 when overexpressed in T-cell leukemia. Previously, we have shown that CAV1 is involved in cell-to-cell communication, cellular proliferation, and immune synapse formation; however, the molecular mechanisms have not been elucidated. We hypothesize that the role of CAV1 in immune synapse formation contributes to immune regulation during leukemic progression, thereby warranting studies of the role of CAV1 in CD4(+) T-cells in relation to antigen-presenting cells. To address this need, we developed a computational model of a CD4(+) immune effector T-cell to mimic cellular dynamics and molecular signaling under healthy and immunocompromised conditions (i.e., leukemic conditions). Using the Cell Collective computational modeling software, the CD4(+) T-cell model was constructed and simulated under CAV1 (+/+), CAV1 (+/-), and CAV1 (-/-) conditions to produce a hypothetical immune response. This model allowed us to predict and examine the heterogeneous effects and mechanisms of CAV1 in silico. Experimental results indicate a signature of molecules involved in cellular proliferation, cell survival, and cytoskeletal rearrangement that were highly affected by CAV1 knock out. With this comprehensive model of a CD4(+) T-cell, we then validated in vivo protein expression levels. Based on this study, we modeled a CD4(+) T-cell, manipulated gene expression in immunocompromised versus competent settings, validated these manipulations in an in vivo murine model, and corroborated acute T-cell leukemia gene expression profiles in human beings. Moreover, we can model an immunocompetent versus an immunocompromised microenvironment to better understand how signaling is regulated in patients with leukemia.

- STAT1 [cytosol]: symbol S_103; initial 0; levels 0-1. signal transducer and activator of transcription 1 P42224
- IRF4 [cytosol]: symbol S_104; initial 0; levels 0-1. Interferon regulatory factor 4 Uniprot ID: Q15306
- SHP2 [cytosol]: symbol S_105; initial 0; levels 0-1. signaling threshold regulating transmembrane adaptor Q9Y3P8
- Shc1 [cytosol]: symbol S_107; initial 0; levels 0-1. SHC (Src homology 2 domain containing) transforming protein 1 P29353
- IL10R [cytosol]: symbol S_108; initial 0; levels 0-1. Uniprot ID: Q13651, Q08334
- PI3K [cytosol]: symbol S_110; initial 0; levels 0-1. Phosphoinositide 3-kinase Q99570
- Vav [cytosol]: symbol S_111; initial 0; levels 0-1. Proto oncogene Vav Uniprot ID: P15498
- PLCg [cytosol]: symbol S_112; initial 0; levels 0-1. phospholipase C, gamma 1 P19174
- JAK1 [cytosol]: symbol S_113; initial 0; levels 0-1. Tyrosine-protein kinase JAK1 Uniprot ID: P23458
- MEK6 [cytosol]: symbol S_114; initial 0; levels 0-1. mitogen-activated protein kinase kinase 6 P52564
- TBET [cytosol]: symbol S_115; initial 0; levels 0-1. TBET is also known as T-box 21. It is the transcription factor responsible for CD4+ T helper 1 differentiation. [1][2][3]
- ERK [cytosol]: symbol S_116; initial 0; levels 0-1. Mitogen activated protein kinase 3 Uniprot ID: P27361
- JAK2 [cytosol]: symbol S_117; initial 0; levels 0-1. Tyrosine protein kinase JAK2 Uniprot ID: O60674
- IKB [cytosol]: symbol S_119; initial 0; levels 0-1. NF-kabba-B inhibitor alpha, beta Uniprot ID: P25963, Q15653
- MEKK4 [cytosol]: symbol S_120; initial 0; levels 0-1. Mitogen activated protein kinase kinase kinase 4 Uniprot ID: Q9Y6R4
- MEK3 [cytosol]: symbol S_121; initial 0; levels 0-1. mitogen-activated protein kinase 3 P27361
- Bcl10_Carma1_MALTI [cytosol]: symbol S_122; initial 0; levels 0-1. B cell lymphoma, Caspase recruitment domain-containing protein 11, Mucosa associated lymphoid tissue lymphoma transloaction protein 1 Uniprot ID: O95999, Q9BXL7, Q9UDY8
- RhoA [cytosol]: symbol S_123; initial 0; levels 0-1. ras homolog family member A P61586
- GAB2 [cytosol]: symbol S_124; initial 0; levels 0-1. GRB2-associated binding protein-2 Uniprot ID: Q9UQC2
- STAT5 [cytosol]: symbol S_125; initial 0; levels 0-1. signal transducer and activator of transcription 5A P42229
- rac1 [cytosol]: symbol S_128; initial 0; levels 0-1. ras-related C3 botulinum toxin substrate 1 (rho family, small GTP binding protein Rac1) P63000
- GalphaS_R [cytosol]: symbol S_129; initial 0; levels 0-1
- Nck [cytosol]: symbol S_131; initial 0; levels 0-1. NCK adaptor protein 1 Uniprot ID: P16333
- Lck [cytosol]: symbol S_132; initial 0; levels 0-1. lymphocyte-specific protein tyrosine kinase Uniprot ID: P06239
- IFNG [cytosol]: symbol S_133; initial 0; levels 0-1. Interferon Gamma Uniprot ID: P01579
- BRAF [cytosol]: symbol S_134; initial 0; levels 0-1. Serine/Threonine -protein kinase B-raf Uniprot ID: P15056
- GSK-3b [cytosol]: symbol S_137; initial 0; levels 0-1. Glycogen synthase kinase 3 beta Uniprot ID: P49841
- Cofilin [cytosol]: symbol S_138; initial 0; levels 0-1. Cofilin 1 Uniprot ID: P23528, Q9Y281
- Profilin [cytosol]: symbol S_143; initial 0; levels 0-1. ProfilinP07737
- Src [cytosol]: symbol S_145; initial 0; levels 0-1. v-src avian sarcoma (Schmidt-Ruppin A-2) viral oncogene homolog P12931
- PDK1 [cytosol]: symbol S_146; initial 0; levels 0-1. 3-phosphoinositide-dependent protein kinase 1 O15530
- NIK [cytosol]: symbol S_147; initial 0; levels 0-1. Nf-Kb inducing kinase Q8IX17
- Cas [cytosol]: symbol S_148; initial 0; levels 0-1. Crk-associated substrate P56945
- TAK1 [cytosol]: symbol S_149; initial 0; levels 0-1. mitogen-activated protein kinase kinase kinase 7 O43318
- AKT [cytosol]: symbol S_150; initial 0; levels 0-1. RAC-alpha serine/threonine-protein kinase Uniprot ID: P31749
- IL12RB1 [cytosol]: symbol S_151; initial 0; levels 0-1. Interleukin 12 receptor subunit beta 1 Uniprot ID: P42701
- GADD45B [cytosol]: symbol S_152; initial 0; levels 0-1. Growth arrest and DNA damage inducible protein beta Uniprot ID: O75293
- CARMA1 [cytosol]: symbol S_153; initial 0; levels 0-1. Caspase recruitment domain-containing protein 11 Uniprot ID: Q9BXL7
- CD28 [cytosol]: symbol S_156; initial 0; levels 0-1. T Cell specific surface glycoprotein Uniprot ID P10747
- ERM [cytosol]: symbol S_157; initial 0; levels 0-1. ETS translocation variant 5 Uniprot ID: P41161
- FAK_Tyr397 [cytosol]: symbol S_158; initial 0; levels 0-1. Focal adhesion kinase 1 Uniprot ID: Q05397
- PKC [cytosol]: symbol S_159; initial 0; levels 0-1. Protein Kinase C Q05513 P17252 P05771
- IL17 [cytosol]: symbol S_160; initial 0; levels 0-1. Interleukin 17 Uniprot ID: Q16552
- IRAK1 [cytosol]: symbol S_161; initial 0; levels 0-1. interleukin-1 receptor-associated kinase 1 P51617
- MEK4 [cytosol]: symbol S_163; initial 0; levels 0-1. mitogen-activated protein kinase 4 P31152
- IFNBR [cytosol]: symbol S_164; initial 0; levels 0-1. Interferon beta receptor Uniprot ID P17181
- STAT5_HIGH [cytosol]: symbol S_165; initial 0; levels 0-1
- Galpha_Q [cytosol]: symbol S_166; initial 0; levels 0-1. G protein coupled receptor Q P50148
- CD4 [cytosol]: symbol S_167; initial 0; levels 0-1. T cell surface glycoprotein CD4 Uniprot ID: P01730
- SYK [cytosol]: symbol S_169; initial 0; levels 0-1. Spleen Tyrosine Kinase P43405
- ITK [cytosol]: symbol S_170; initial 0; levels 0-1. IL2-inducible T-cell kinase Uniprot ID: Q08881
- was [cytosol]: symbol S_171; initial 0; levels 0-1. Wiskott-Aldrich syndrome Protein Uniprot ID: P42768
- JNK [cytosol]: symbol S_172; initial 0; levels 0-1. mitogen-activated protein kinase 8 interacting protein 3 Q9UPT6
- Dec2 [cytosol]: symbol S_173; initial 0; levels 0-1. Class E basic helix-loop-helix protein 41 Uniprot ID: Q9C0J9
- IL6R [cytosol]: symbol S_174; initial 0; levels 0-1. Interleukin 6 receptor Represents Interleukin 6 receptor alpha and glycoprotein 130. Uniprot ID: P08887,P40189
- IL4RA_HIGH [cytosol]: symbol S_175; initial 0; levels 0-1. Interleukin 4 receptor alpha Represents Interleukin 4 receptor with high activity Uniprot ID: P24394
- SLP-76 [cytosol]: symbol S_176; initial 0; levels 0-1. lymphocyte cytosolic protein 2 (SH2 domain containing leukocyte protein of 76kDa) Uniprot ID: Q13094
- IKKcomplex [cytosol]: symbol S_177; initial 0; levels 0-1. Inhibitor of nuclear factor kappa-b kinase subunit alpha, beta Uniprot ID: O15111, O14920
- Gads [cytosol]: symbol S_179; initial 0; levels 0-1. Grb2-related adaptor protein 2 Uniprot ID: O75791
- FOXP3 [cytosol]: symbol S_181; initial 0; levels 0-1. Forhead box protein p3 Uniprot ID: Q9BZS1
- GFI1 [cytosol]: symbol S_182; initial 0; levels 0-1. Zinc finger like protein GFI1 Uniprot ID: Q99684
- ATF2 [cytosol]: symbol S_184; initial 0; levels 0-1. Cyclic AMP-dependent transcription factor Uniprot ID: P15336
- CAV1_scaffold [cytosol]: symbol S_185; initial 0; levels 0-1. Caveolin 1 Uniprot ID: Q03135
- IL15R [cytosol]: symbol S_186; initial 0; levels 0-1. Interleukin 15 receptor Uniprot ID: Q13261
- Rap1 [cytosol]: symbol S_187; initial 0; levels 0-1. RAP1 GTPase activating protein P47736
- Paxillin [cytosol]: symbol S_188; initial 0; levels 0-1. PaxillinP49023

Logical rules
- JAK3 [cytosol]: level 1 if S_102 = 1; otherwise 0
   inputs: IL2R [cytosol] (activates)
   IL2R activates JAK3.
- AP1 [cytosol]: level 1 if S_172 = 1 or S_27 = 1 or S_116 = 1; otherwise 0
   inputs: ERK [cytosol] (activates), JNK [cytosol] (activates), STAT4 [cytosol] (activates)
   Erk leads to AP-1 transcription. [2] JNK phosphorylates AP1. [1-3]
- Bintegrin [cytosol]: level 1 if S_73 = 1 or S_144 = 1; otherwise 0
   inputs: ECM [extracellular] (activates), TCR [cytosol] (activates)
   Integrins are activated by ligands in the extracelluar matrix. TCR induced integrin clustering independtly activates beta integrins.
- HLX [cytosol]: level 1 if S_115 = 1; otherwise 0
   inputs: TBET [cytosol] (activates)
   TBET induces HLX expression. [1-3]
- IL4 [cytosol]: level 1 if S_89 = 1 and S_46 = 1 and S_75 = 1 and not (S_18 = 1 or S_115 = 1 and S_83 = 1 or S_181 = 1) or S_104 = 1; otherwise 0
   inputs: IRF1 [cytosol] (inhibits), proliferation [cytosol] (activates), RUNX3 [cytosol] (activates), TBET [cytosol] (inhibits), NFAT [cytosol] (activates), IRF4 [cytosol] (activates), GATA3 [cytosol] (activates), FOXP3 [cytosol] (inhibits)
   GATA3 is the TH2 transcription factor responsible for the cell's production of Interleukin 4. GATA3 cooperates with NFAT and proliferation to promote Interleukin 4 production. IRF4 promotes Interleukin 4 production by binding of it's promoter. FOXP3 works to inhibit Interleukin 4 through the silencing of NFAT. IRF1 inhibits interleukin 4 by binding three promoter sites and blocking the transcription of interleukin 4. TBET alone cannot inhibit Interleukin 4. TBET requires co expression of RUNX3 for maximum interferon gamma production and maximum interleukin 4 silencing. [1-8]
- WAVE-2 [cytosol]: level 1 if S_35 = 1 and S_128 = 1; otherwise 0
   inputs: IRSp53 [cytosol] (activates), rac1 [cytosol] (activates)
   IRSp53 transmits a signal from Rac1 to WAVE2 through the formation of a ternaryRac-IRSp53-WAVE2. Activation of WAVE-2 is dependent on both rac1 and IRSp53 being active.
- IL2RA [cytosol]: level 1 if S_181 = 1 and S_75 = 1 or S_62 = 1 and S_75 = 1 or S_125 = 1 and S_75 = 1 or S_95 = 1 and S_75 = 1; otherwise 0
   inputs: SMAD3 [cytosol] (activates), STAT5 [cytosol] (activates), NFKB [cytosol] (activates), NFAT [cytosol] (activates), FOXP3 [cytosol] (activates)
   NFAT is required at all times and needs only one of the following to activate IL2RA, FOXP3, NFKB, SMAD3,STAT5. [1-3]
- RASgrp [cytosol]: level 1 if S_96 = 1; otherwise 0
   inputs: DAG [cytosol] (activates)
   RASgrp is activated upon DAG binding.
- G_Actin [cytosol]: level 1 if S_143 = 1; otherwise 0
   inputs: Profilin [cytosol] (activates)
   Profilin catalyzes to formation of ATP bound g-actin, which is the active form of g-actin.
- IL12RB2 [cytosol]: level 1 if S_57 = 1; otherwise 0
   inputs: STAT6 [cytosol] (inhibits), IL12_e [extracellular] (activates)
   IL12RB2 is a subchain of the interleukin 12 receptor [1]. STAT6 is responsible for inhibiting the interleukin 12 pathway by inhibition of IL12RB2. [2]
- IL2R_HIGH [cytosol]: level 1 if S_81 = 1 and S_8 = 1 and S_180 = 1 and S_168 = 1 or S_135 = 1 and S_8 = 1 and S_180 = 1 and S_168 = 1; otherwise 0
   inputs: IL2RA [cytosol] (activates), IL2 [cytosol] (activates), IL2RB [extracellular] (activates), IL2_e [extracellular] (activates), CGC [extracellular] (activates)
   CGC and IL2RB are needed for normal affinity responses. This node indicates the high affinity response, so IL2RA is required as well. IL2 or IL2_e can be used to activate IL2R_high. [1-3]
- SOCS1 [cytosol]: level 1 if S_22 = 1 or S_23 = 1; otherwise 0
   inputs: STAT6 [cytosol] (activates), STAT3 [cytosol] (activates)
   STAT3 and STAT6 activate SOCS1 [1-5]
- N_WASP [cytosol]: level 1 if S_34 = 1 or S_131 = 1 and S_111 = 1; otherwise 0
   inputs: Vav [cytosol] (activates), Nck [cytosol] (activates), Cdc42 [cytosol] (activates)
   cdc42 activates WASP independently. Upon TCR-APC engagement, Nck activates WASP only when Vav1 is active (through phosphorylation of SLP-76).
- FAK_576_577 [cytosol]: level 1 if S_158 = 1 and S_145 = 1; otherwise 0
   inputs: Src [cytosol] (activates), FAK_Tyr397 [cytosol] (activates)
   After FAK autophosphorylation of Tyr 397, Src mediated phosphorylation of FAK occurs at Tyrosines 576 and 577 [1].
- EPAC [cytosol]: level 1 if S_28 = 1; otherwise 0
   inputs: cAMP [cytosol] (activates)
   cAMP positively regulates EPAC.
- IRF1 [cytosol]: level 1 if S_103 = 1; otherwise 0
   inputs: STAT1 [cytosol] (activates)
   STAT1 activates IRF1. [1-3]
- TRAF6 [cytosol]: level 1 if S_161 = 1; otherwise 0
   inputs: IRAK1 [cytosol] (activates)
   IRAK1 activates TRAF6 via binding and translocation.
- MLC [cytosol]: level 1 if S_37 = 1; otherwise 0
   inputs: PAK [cytosol] (inhibits), ROCK [cytosol] (activates)
   PAK negatively regulates phosphorylation of MLC, while ROCK activates MLC via phosphorylation.
- STAT3 [cytosol]: level 1 if S_108 = 1 or S_91 = 1 or S_174 = 1 or S_92 = 1 or S_100 = 1; otherwise 0
   inputs: IL21R [cytosol] (activates), IL10R [cytosol] (activates), IL27R [cytosol] (activates), IL6R [cytosol] (activates), IL23R [cytosol] (activates)
   IL10R, IL21R, IL23R, IL27R, and IL6R induce activation of STAT3  [1-4]
- STAT6 [cytosol]: level 1 if S_74 = 1; otherwise 0
   inputs: IL4R [cytosol] (activates)
   IL4R phosphorylates STAT6 [1-3]
- BCL10_Malt1 [cytosol]: level 1 if S_153 = 1; otherwise 0
   inputs: CARMA1 [cytosol] (activates)
   BCL10 and Malt1 form a heterodimer that is recuited by Carma1 to form a complex called CBM. [1-3] The CBM serves as an essential bridge for IKK to IKBa. [1-3]
- Crk [cytosol]: level 1 if S_148 = 1 or S_188 = 1; otherwise 0
   inputs: Cas [cytosol] (activates), Paxillin [cytosol] (activates)
   Cas binds to Crk to form and active complex. Paxillin independently activates Crk via binding.
- IL9R [cytosol]: level 1 if S_1 = 1 or S_142 = 1; otherwise 0
   inputs: IL9_e [extracellular] (activates), JAK3 [cytosol] (activates)
   IL9_e stimulates the IL9R and JAK3 phosphorylates IL9R to activate [1-3]
- STAT4 [cytosol]: level 1 if S_64 = 1 and S_36 = 1 and not (S_89 = 1) or S_117 = 1 and not (S_89 = 1); otherwise 0
   inputs: JAK2 [cytosol] (activates), Tyk2 [cytosol] (activates), GATA3 [cytosol] (inhibits), P38 [cytosol] (activates)
   JAK2, P38, and TYK2 phosphorylate STAT4 leading to activation. [2-5,7-10]. GATA3 inhibits STAT4 as an intermediate to block Interferon gamma signaling. [1,2,6]
- cAMP [cytosol]: level 1 if S_77 = 1; otherwise 0
   inputs: adenyl_cyclase [cytosol] (activates)
   Adenyl_cylcase creates cAMP from ATP. [1-3]
- RhoGEF [cytosol]: level 1 if S_16 = 1 or S_67 = 1; otherwise 0
   inputs: Galpha12_13R [cytosol] (activates), FAK_576_577 [cytosol] (activates)
   RhoGEF is activated by ligand binding to the GPCR 12/13. RhoGEF is activated via binding of FAK.
- FYN [cytosol]: level 1 if S_185 = 1 or S_63 = 1 and S_73 = 1; otherwise 0
   inputs: CAV1_scaffold [cytosol] (activates), TCR [cytosol] (activates), CD3 [cytosol] (activates)
   FYN can be independently activated by CAV1 via linkage, or independently activated by CD3 chains via phosphorylation, when TCR is stimulated.
- RORGT [cytosol]: level 1 if S_33 = 1 and (S_22 = 1 or S_79 = 1) or S_79 = 1 and S_22 = 1; otherwise 0
   inputs: STAT3 [cytosol] (activates), RORGT [cytosol] (activates), TGFBR [cytosol] (activates)
   RORGT is thought to regulate itself after activation [2]. STAT3 and TGFBR cooperate to activate RORGT [1-4]
- Cdc42 [cytosol]: level 1 if S_71 = 1 or S_29 = 1; otherwise 0
   inputs: RhoGEF [cytosol] (activates), C3G [cytosol] (activates)
   Galpha I receptor, GEFs, rac1, and RhoGEFs activate cdc42 independently.
- IRSp53 [cytosol]: level 1 if S_128 = 1; otherwise 0
   inputs: rac1 [cytosol] (activates)
   Rac1 binds to IRSp53, allowing effector function of the complex to be carried out.
- Tyk2 [cytosol]: level 1 if S_151 = 1 and S_11 = 1; otherwise 0
   inputs: IL12RB2 [cytosol] (activates), IL12RB1 [cytosol] (activates)
   IL12RB1 activates Tyk2 if IL2RB2 is also active.
- ROCK [cytosol]: level 1 if S_123 = 1; otherwise 0
   inputs: RhoA [cytosol] (activates)
   RhoA activated Rock via binding.
- PLCb [cytosol]: level 1 if S_166 = 1; otherwise 0
   inputs: Galpha_Q [cytosol] (activates)
   Galpha Q activates PLC beta via binding.
- IL22 [cytosol]: level 1 if S_103 = 1 or S_27 = 1 or S_22 = 1 or S_125 = 1; otherwise 0
   inputs: STAT3 [cytosol] (activates), STAT5 [cytosol] (activates), STAT1 [cytosol] (activates), STAT4 [cytosol] (activates)
   STAT1,3,4, and 5 activate IL22 [1-3]
- Arp2_3 [cytosol]: level 1 if S_7 = 1 or S_15 = 1; otherwise 0
   inputs: WAVE-2 [cytosol] (activates), N_WASP [cytosol] (activates)
   The VCA regions of WASP and WAVE-2 independently activate Arp2/3.[1-5]
- Ras [cytosol]: level 1 if S_76 = 1 or S_9 = 1; otherwise 0
   inputs: Sos [cytosol] (activates), RASgrp [cytosol] (activates)
   Ras is activated independently by both RASgrp and SOS.
- MEK1_2 [cytosol]: level 1 if S_49 = 1 or S_70 = 1 or S_134 = 1; otherwise 0
   inputs: PAK [cytosol] (activates), BRAF [cytosol] (activates), RAF1 [cytosol] (activates)
   BRAF, RAF1,AND PAK independently activate MEK1/2 via phosphorylation.
- RIAM [cytosol]: level 1 if S_187 = 1; otherwise 0
   inputs: Rap1 [cytosol] (activates)
   RIAM is activated by binding to activated Rap1.
- F_Actin [cytosol]: level 1 if S_40 = 1 and S_10 = 1; otherwise 0
   inputs: Cofilin [cytosol] (inhibits), Arp2_3 [cytosol] (activates), G_Actin [cytosol] (activates)
- proliferation [cytosol]: level 1 if S_46 = 1 or S_165 = 1; otherwise 0
   inputs: STAT5_HIGH [cytosol] (activates), proliferation [cytosol] (activates)
- Calcineurin [cytosol]: level 1 if S_65 = 1; otherwise 0
   inputs: Ca2+ [cytosol] (activates)
   Ca2+ released in the cytosol from IP3 signaling disrupts the inhibitory effect of calmodulin which leads to the activation of Calcineurin. [1-4]
- RAF1 [cytosol]: level 1 if S_41 = 1; otherwise 0
   inputs: Ras [cytosol] (activates)
   RAF1 is is activated by binding of Ras.
- LIMK [cytosol]: level 1 if S_37 = 1 or S_70 = 1; otherwise 0
   inputs: PAK [cytosol] (activates), ROCK [cytosol] (activates)
   PAK and ROCK activate LIMK via phosphorylation.
- IL4RA [cytosol]: level 1 if not (S_165 = 1) or not (S_165 = 1); otherwise 0
   inputs: STAT5_HIGH [cytosol] (inhibits)
   A higher level of activity from STAT5 is needed to sufficiently inactivate IL4RA. [1,2]
- Galpha_iR [cytosol]: level 1 if S_30 = 1; otherwise 0
   inputs: Galpha_iL [extracellular] (activates)
- IL4R_HIGH [cytosol]: level 1 if S_178 = 1 and S_175 = 1 and S_168 = 1 or S_6 = 1 and S_175 = 1 and S_168 = 1; otherwise 0
   inputs: IL4RA_HIGH [cytosol] (activates), IL4_e [extracellular] (activates), IL4 [cytosol] (activates), CGC [extracellular] (activates)
   CGC an IL4RA are subunits of the IL4R and their activity is required for IL4R to function. [1-3] IL4, whether internal or external, binds to the receptor. [1-3]
- ITAMS [cytosol]: level 1 if S_132 = 1; otherwise 0
   inputs: Lck [cytosol] (activates)
   Lck phosphorylates ITAMS
- IL21 [cytosol]: level 1 if S_75 = 1 and S_22 = 1 and S_46 = 1; otherwise 0
   inputs: STAT3 [cytosol] (activates), proliferation [cytosol] (activates), NFAT [cytosol] (activates)
   STAT3 is the main activator of IL21 production but requires NFAT and proliferation. [1-4]
- IL18R1 [cytosol]: level 1 if S_162 = 1; otherwise 0
   inputs: IL18_e [extracellular] (activates)
   Intleukin 18 binds to IL18R1 [1-3]
- SOCS3 [cytosol]: level 1 if S_22 = 1; otherwise 0
   inputs: STAT3 [cytosol] (activates)
   STAT3 activates SOCS3 negative feedback loop.
- LAT [cytosol]: level 1 if S_101 = 1; otherwise 0
   inputs: ZAP-70 [cytosol] (activates)
   ZAP-70 phosphorylates LAT, which recruits Gads, phospholipase C?1 (PLC?1) and Grb2.
- SMAD3 [cytosol]: level 1 if S_79 = 1; otherwise 0
   inputs: TGFBR [cytosol] (activates)
   TGFBR activates SMAD3. [1-3]
- CD3 [cytosol]: level 1 if S_73 = 1; otherwise 0
   inputs: TCR [cytosol] (activates)
   CD3 becomes activated upon TCR stimulation.